SERPINB9 (serpin peptidase inhibitor, clade B (ovalbumin), member 9)
Signalling relations curated in SPIKE. Organism: Homo sapiens.

Downstream: SERPINB9 inhibits (-) CASP1 by physical interaction [Annand 1999, PMID 10477277]
Interacts with: PLEKHM1 (IP) [PMID 16169070]; ERG28 (IP) [PMID 16169070]; PRPF40A (IP) [PMID 16169070, 16713569]; IGSF21 (Y2H) [PMID 16169070, 17145710]; UBR1 (IP) [PMID 16169070]; ZHX1 (IP) [PMID 16169070, 16713569]; GZMB (IP) [PMID 16189514]; GBP7 (Y2H) [PMID 16169070]; SETDB1 (IP) [PMID 16169070]; CRMP1 (IP) [PMID 16169070]; COPS6 (IP) [PMID 16169070]; TUBB4B (Y2H) [PMID 16169070]; GDF9 (IP) [PMID 16169070]; MED31 (IP) [PMID 16169070]; CCR5 (Y2H) [PMID 17145710]; RIF1 (Y2H) [PMID 17145710]; EEF1A1 (IP) [PMID 16169070]; LRIF1 (Y2H) [PMID 16169070]; UNC119 (IP) [PMID 16169070]; BRD7 (IP) [PMID 16169070]; XRCC6 (IP) [PMID 16169070]; TP53 (IP) [PMID 16169070, 16713569]; TLE1 (IP) [PMID 16169070]; ECH1 (IP) [PMID 16169070]; TUBB2A (IP) [PMID 16169070]
Interacts with: GBP2 (IP) [PMID 16169070]; CCDC90B (Y2H) [PMID 16169070]; GAPDH (IP) [PMID 16169070, 16713569]